mitochondrial L-carnitine shuttle pathway

Organism: Homo sapiens
Source: HumanCyc 17.1

Identifier: PWY-6111
Pathway class: Fatty Acid and Lipid Degradation
Evidence: computational, experimental
References: PMID 11802770, 11257506

Summary:
General Background The mitochondrial L-carnitine shuttle pathway is part of the cellular L-carnitine system that regulates pools of coenzyme A derivatives. This system is comprised of membrane proteins that transport L-carnitine, and carnitine acyltransferase enzymes (found in mitochondria, peroxisomes and the endoplasmic reticulum) that catalyze a freely reversible equilibrium between an acyl-CoA and an O-acyl-L-carnitine. Acyl-L-carnitine esters provide transport of acyl groups between cellular compartments, provide a source of activated acyl groups, and provide a vehicle for excreting excess acyl groups. Reviewed in [PMID 11257506]. See pathway L-carnitine biosynthesis. In mammalian mitochondria, L-carnitine provides transport of fatty acids into the lumen for energy production via β-oxidation. Trans-esterification of fatty acid CoA esters (a long-chain acyl-CoA) to L-carnitine is essential because fatty acid CoA esters cannot cross the mitochondrial membranes. Reviewed in [PMID 11257506]. About This Pathway In this pathway, referred to as the carnitine shuttle, long-chain fatty acyl-CoAs (such as palmitoyl-CoA, produced by long-chain-fatty-acid-CoA ligase 1, EC 6.2.1.3) are trans-esterified to L-carnitine by carnitine palmitoyltransferase 1a (one of three possible tissue isoforms) at the mitochondrial outer membrane. Genes encoding mammalian liver, muscle and brain isoforms of this enzyme have been identified as G-11015, Cpt1b and Cpt1c, respectively [PMID 18248603]. This rate-limiting enzyme is a key regulatory step for fatty acid β-oxidation due to its sensitivity to inhibition by malonyl-CoA produced during fatty acid biosynthesis (see pathway fatty acid biosynthesis initiation (type II)). It is also of interest as a target for anti-obesity and anti-diabetes drugs [PMID 17458181, 16615913]. A specific carrier, the MONOMER-14443, then transports the long-chain O-acyl-L-carnitine esters through the inner mitochondrial membrane. Reviewed in [PMID 11257506, 11802770]. On the mitochondrial lumen side, the O-acyl-L-carnitine esters are trans-esterified back to their coenzyme A esters by carnitine palmitoyltransferase 2 (Cpt2), using intramitochondrial coenzyme A. Released L-carnitine can leave the mitochondrion via the MONOMER-14443 and be available to shuttle more fatty acids into the mitochondrion. Reviewed in [PMID 11257506, 11802770]. Intramitochondrial L-carnitine can also be transesterified to O-acetyl-L-carnitine by MONOMER-14440 (EC 2.3.1.7) using acetyl-CoA, the product of fatty acid β-oxidation (see pathway fatty acid β-oxidation I). O-acetyl-L-carnitine can then leave the mitochondrion via the MONOMER-14443. Similarly, coenzyme A derivatives of short-chain fatty acids can also be trans-esterifed by this enzyme and leave the mitochondrion. All of these reversible acylations provide a mechanism for modulation of intracellular coenzyme A and acyl-CoA concentrations. Reviewed in [PMID 11257506, 11802770].

Reactions in order:
1. L-carnitine + a long-chain acyl-CoA => an O-acyl-L-carnitine + coenzyme A (EC 2.3.1.21; RXN-9918)
   enzyme: Carnitine O-palmitoyltransferase 2, mitochondrial, encoded by CPT2; located in mitochondrion
   enzyme: carnitine:fatty acyl CoA acyltransferase, encoded by CPT1A; located in membrane. Note: The mitochondrial oxidation of long-chain fatty acids is initiated by the sequential action of carnitine palmitoyltransferase I (which is located in the outer membrane and is detergent-labile) and carnitine palmitoyltransferase II (which is located in the inner membrane and is detergent-stable), together with a carnitine-acylcarnitine translocase. CPT I is the key enzyme in the carnitine-dependent transport across the mitochondrial inner membrane and its deficiency results in a decreased rate of fatty acid beta-oxidation.
   enzyme: Carnitine O-palmitoyltransferase 1, brain isoform, encoded by CPT1C

Genes (5): CPT2, CPT1A, CPT1C, CPT1B, SLC25A20
